Caption: The biogenesis of bioactive EXOs commences with the fusion of multivesicular bodies (MVBs) with the plasma membrane and release of intraluminal vesicles (ILVs) as EXOs. This phenomenon, which was initially observed as a mechanism for the removal of transferrin receptor during maturation of reticulocytes, is now considered as an alternative secretory pathway of the endocytic network; readers are directed to see a previously published book chapter on "Biological membranes and barriers" for the vesicular trafficking. In fact, the MVBs are intermediate cellular compartments originated from endosomes through invagination of the limiting endosomal membrane. The ILVs, which are not yet released to the extracellular space, can drive the formation of EXOs (50-100 nm in diameter) that are released on the exocytosis of MVBs. Unlike EXOs, the ECTOs (50-350 nm in diameter) are ubiquitous vesicles assembled at and released from the plasma membrane. The fusion of liberated EVs with target cells is initiated through interaction of the external faces of cell membranes, which is mediated by fusogens such as syncytin-1. Both EXOs and ECTOs show rolling and membrane fusion potential with rapid dissolution and specific markers such as CD63 and CD61 for EXOs, and TyA and C1q for ECTOs. represents schematic illustration of various extracellular vesicles in communication with other cells such as B and T lymphocytes and the biogenesis of such vesicular machineries.
Paper: A prospective highlight on exosomal nanoshuttles and cancer immunotherapy and vaccination. Mohammad A. Rafi, et al. Bioimpacts. 2015;5(3):117-122. PMC4597158, F1
Pathway figure: The biogenesis of bioactive EXOs commences with the fusion of multivesicular bodies (MVBs) with the plasma membrane and release of intraluminal vesicles (ILVs) as EXOs
